Smoking-induced gut microbial dysbiosis contributes to inflammatory bowel disease (IBD) and colorectal cancer (CRC)
Smoking-induced microbial dysbiosis: a key driver of systemic diseases and emerging therapeutic opportunities. Zihao Zhou, et al. Cell Death Discov. 2026;12(NA). PMC12824356, F4

Cigarette smoke (CS) profoundly alters gut microbial composition and intestinal immune homeostasis, leading to chronic inflammation and tumorigenesis. A Chronic CS exposure increased the abundance of Lachnospiraceae species in the colon and upregulated mucus-associated genes (Muc2, Muc3, Muc4) and pro-inflammatory cytokines (Cxcl2, Il-6), while suppressing anti-inflammatory mediators such as interferon-gamma (Ifn-γ) and transforming growth factor-beta (Tgf-β). These changes disrupted mucosal barrier integrity and immune equilibrium across intestinal segments. B Exposure to cigarette smoke condensate (CSC) induced Paneth cell dysfunction in the ileum, resulting in granule abnormalities, reduced secretion of antimicrobial peptides, and decreased bactericidal capacity. This cascade led to fecal microbiota imbalance and promoted ileal inflammation, mimicking early pathogenic features of Crohn’s disease, a subtype of IBD. C CS-driven dysbiosis, characterized by an increase in Eggerthella lenta and depletion of Parabacteroides distasonis and Lactobacillus species, elevated taurodeoxycholic acid (TDCA) levels and activated the mitogen-activated protein kinase/extracellular signal-regulated kinase (MAPK/ERK) signaling pathway. This process compromised gut barrier integrity and promoted colorectal tumorigenesis, linking microbial alterations to carcinogenic signaling. Together, these findings illustrate how smoking-induced microbial and immune perturbations synergize to drive intestinal inflammation and malignant transformation. Created in https://BioRender.com

Automatic matches of the figure's words to Homo sapiens gene names (unchecked): MUC2, CXCL2, MUC4
